mitogen-activated protein kinase kinase 6
KEGG ortholog K04433
Symbol: MAP2K6, MKK6
EC: 2.7.12.2

## Pathways
- MAPK signaling pathway (map04010)
- Rap1 signaling pathway (map04015)
- Longevity regulating pathway - worm (map04212)
- Cellular senescence (map04218)
- Osteoclast differentiation (map04380)
- Toll-like receptor signaling pathway (map04620)
- Fc epsilon RI signaling pathway (map04664)
- TNF signaling pathway (map04668)
- Inflammatory mediator regulation of TRP channels (map04750)
- GnRH signaling pathway (map04912)
- Growth hormone synthesis, secretion and action (map04935)
- Alcoholic liver disease (map04936)
- Amyotrophic lateral sclerosis (map05014)
- Pathways of neurodegeneration - multiple diseases (map05022)
- Salmonella infection (map05132)
- Yersinia infection (map05135)
- Toxoplasmosis (map05145)
- Hepatitis B (map05161)
- Human cytomegalovirus infection (map05163)
- Kaposi sarcoma-associated herpesvirus infection (map05167)
- Epstein-Barr virus infection (map05169)
- Human immunodeficiency virus 1 infection (map05170)
- PD-L1 expression and PD-1 checkpoint pathway in cancer (map05235)
- Lipid and atherosclerosis (map05417)
- Fluid shear stress and atherosclerosis (map05418)

## Functional classification
- KEGG Orthology (KO) > Brite Hierarchies > Protein families: metabolism > Protein kinases
- Enzymes > 2. Transferases > 2.7  Transferring phosphorus-containing groups > 2.7.12  Dual-specificity kinases (those acting on Ser/Thr and Tyr residues) > 2.7.12.2  mitogen-activated protein kinase kinase
- Protein kinases > Serine/threonine kinases: STE group > STE7 family

## Genes in model organisms
- Homo sapiens (human): MAP2K6
- Mus musculus (house mouse): Map2k6
- Caenorhabditis elegans (nematode): sek-1
- Rattus norvegicus (rat): Map2k6
- Danio rerio (zebrafish): map2k6

## Cross-references
- GO: 0004708

## References
- Raingeaud J et al. MKK3- and MKK6-regulated gene expression is mediated by the p38 mitogen-activated protein kinase signal transduction pathway. Mol Cell Biol 16:1247-55 (1996) PMID:8622669
